NDUFC1: pathway-derived functional interactions
Reactome functional interaction network. Organism: Homo sapiens.

NDUFC1 is acted on by [activation] COQ10A, COQ10B, DMAC1, DMAC2, LYRM2, NDUFAF8, PYURF.
NDUFC1 is functionally linked, without direction, to [same complex, shared input] ACAD9, COA1, ECSIT, MT-ND1, MT-ND2, MT-ND3, MT-ND4, MT-ND5, MT-ND6, NDUFA12, NDUFA9, NDUFAF1, NDUFAF2, NDUFAF3, NDUFAF4, NDUFAF5, NDUFAF6, NDUFAF7, NDUFB6, NDUFS1, NDUFS2, NDUFS3, NDUFS4, NDUFS5, NDUFS6, NDUFS7, NDUFS8, NDUFV1, NDUFV2, NDUFV3, TIMMDC1, TMEM126B, TMEM186.
NDUFC1 is functionally linked, without direction, to [same complex] NDUFA1, NDUFA10, NDUFA11, NDUFA13, NDUFA2, NDUFA3, NDUFA5, NDUFA6, NDUFA7, NDUFA8, NDUFAB1, NDUFB1, NDUFB10, NDUFB11, NDUFB2, NDUFB3, NDUFB4, NDUFB5, NDUFB7, NDUFB8, NDUFB9, NDUFC2.